Reaction catalysed:
- D-maltose + phosphate = beta-D-glucose 1-phosphate + D-glucose
Rhea reactions: D-maltose + phosphate = beta-D-glucose 1-phosphate + D-glucose (RHEA:21116)
Pathways recorded on its proteins:
- Glycan degradation; maltose degradation (2)

Swiss-Prot proteins (2 in 2 organisms):
- Bacillus subtilis (strain 168): mdxK (O06993)
- Enterococcus faecalis (strain TX4000 / JH2-2): malP (E6ENP7)

This is EC 2.4.1.8, maltose phosphorylase.
Class: Transferases (EC 2.-.-.-) > Glycosyltransferases (EC 2.4.-.-) > Hexosyltransferases (EC 2.4.1.-)
